Kinetic measurements of one enzymatic reaction
Mus musculus: enzyme, Stat1 (P42225). Source: Control mechanism of JAK/STAT signal transduction pathway (PMID 12527385).
  forward direction; tissue liver; unimolecular rate constant 0.005 s^-1

Reaction: ((STAT1_activated)(STAT1_activated)) <-> ((STAT1_activated)(STAT1_activated)) (SABIO-RK)